14-3-3
Type: protein family
Organism: Homo sapiens
Identifier: SIGNOR-PF7
Members: YWHAQ, YWHAB, SFN, YWHAG, YWHAE, YWHAZ, YWHAH

Curated causal relations that act on it:
- DAB2IP (Disabled homolog 2-interacting protein) down-regulates the activity of 14-3-3 (protein family) by binding.
  Evidence (PMID 27858941; Homo sapiens): DAB2IP then displaces the inhibitory binding between ASK1 and 14-3-3 protein, favoring ASK1 activation